Curated chemical-gene interactions, Comparative Toxicogenomics Database
Organism: Pimephales promelas

Effects on cell and tissue processes:
- [N-(1,3-dimethylbutyl)-N'-phenyl-p-phenylenediamine quinone affects amino acid metabolic process] which results in increased abundance of the compound, in Liver (PMID 37451416)

Compound: Proline (MeSH D011392)
